Complex: F1F0-ATPase, mitochondrial
Species: Homo sapiens
Database: CORUM
Description: F1F0 ATPase is the fifth complex in the respiratory chain. The mammalian complex V consists of 16 different subunits with alpha(3), beta(3), gamma, delta and epsilon comprising the F1 part and a, b, c, d, e, f, g, A6L,OSCP, and coupling factor 6 providing the F0 and stator. Also associated in the complex under some conditions is an intrinsic inhibitor protein IF1.
Synonyms: F1F0-ATP synthase (EC 3.6.3.14), mitochondrial; Complex V; F1F0 ATPase
Functions: mitochondrial inner membrane; ATP biosynthetic process; aerobic respiration; respiratory electron transport chain; proton motive force-driven mitochondrial ATP synthesis; ATPase complex
Cell line: heart muscle
Purification: coimmunoprecipitation; mass spectrometry studies of complexes
Reference: PMID 12110673

Subunits (16):
- ATP5F1A (ATP synthase F1 subunit alpha): ATP synthase subunit alpha, mitochondrial; 3 copies
- ATP5F1B (ATP synthase F1 subunit beta): ATP synthase subunit beta, mitochondrial; 3 copies
- ATP5F1C (ATP synthase F1 subunit gamma): ATP synthase subunit gamma, mitochondrial; 1 copies
- ATP5F1D (ATP synthase F1 subunit delta): ATP synthase subunit delta, mitochondrial; 1 copies
- ATP5F1E (ATP synthase F1 subunit epsilon): ATP synthase subunit epsilon, mitochondrial; 1 copies
- ATP5IF1 (ATP synthase inhibitory factor subunit 1): ATPase inhibitor, mitochondrial
- ATP5MC1 (ATP synthase membrane subunit c locus 1): ATP synthase F(0) complex subunit C1, mitochondrial
- ATP5ME (ATP synthase membrane subunit e): ATP synthase subunit e, mitochondrial
- ATP5MF (ATP synthase membrane subunit f): ATP synthase subunit f, mitochondrial
- ATP5MG (ATP synthase membrane subunit g): ATP synthase subunit g, mitochondrial
- ATP5PB (ATP synthase peripheral stalk-membrane subunit b): ATP synthase F(0) complex subunit B1, mitochondrial
- ATP5PD (ATP synthase peripheral stalk subunit d): ATP synthase subunit d, mitochondrial
- ATP5PF (ATP synthase peripheral stalk subunit F6): ATP synthase-coupling factor 6, mitochondrial
- ATP5PO (ATP synthase peripheral stalk subunit OSCP): ATP synthase subunit O, mitochondrial
- MT-ATP6 (mitochondrially encoded ATP synthase 6): ATP synthase subunit a
- MT-ATP8 (mitochondrially encoded ATP synthase 8): ATP synthase protein 8
